Relations of Homo sapiens SPTBN1 in PhosphoSitePlus, through Pathway Commons

SPTBN1 has its phosphorylation controlled by CSNK2A1 [PMID 17088250, 18510355, 18669648, 20164059, 20166139, 23911959 and 3 more]; PRKACA [PMID 17088250, 18510355, 18669648, 20164059, 20166139, 23911959 and 3 more].